Pathway: UMP biosynthesis via de novo pathway
Organism: Listeria monocytogenes serovar 1/2a (strain ATCC BAA-679 / EGD-e)

Class: Pyrimidine metabolism

Sub-pathway: (S)-dihydroorotate from bicarbonate
Step 1 of 3: Carbamoyl phosphate synthase small chain, gene carA (lmo1836), UniProt Q8Y664, EC 6.3.5.5
  hydrogencarbonate + L-glutamine + 2 ATP + H2O = carbamoyl phosphate + L-glutamate + 2 ADP + phosphate + 2 H(+) [RHEA:18633]
  L-glutamine + H2O = L-glutamate + NH4(+) [RHEA:15889]
  Evidence for the pathway: by sequence model
Step 1 of 3: Carbamoyl phosphate synthase large chain, gene carB (lmo1835), UniProt Q8Y665, EC 6.3.4.16, 6.3.5.5
  hydrogencarbonate + L-glutamine + 2 ATP + H2O = carbamoyl phosphate + L-glutamate + 2 ADP + phosphate + 2 H(+) [RHEA:18633]
  hydrogencarbonate + NH4(+) + 2 ATP = carbamoyl phosphate + 2 ADP + phosphate + 2 H(+) [RHEA:18029]
  Cofactors: Mg(2+), Mn(2+)
  Function: Large subunit of the glutamine-dependent carbamoyl phosphate synthetase (CPSase). CPSase catalyzes the formation of carbamoyl phosphate from the ammonia moiety of glutamine, carbonate, and phosphate donated by ATP, constituting the first step of 2 biosynthetic pathways, one leading to arginine and/or urea and the other to pyrimidine nucleotides. The large subunit (synthetase) binds the substrates ammonia (free or transferred from glutamine from the small subunit), hydrogencarbonate and ATP and carries out an ATP-coupled ligase reaction, activating hydrogencarbonate by forming carboxy phosphate which reacts with ammonia to form carbamoyl phosphate.
  Evidence for the pathway: by sequence model
Step 2 of 3: Aspartate carbamoyltransferase catalytic subunit, gene pyrB (lmo1838), UniProt Q8Y662, EC 2.1.3.2
  carbamoyl phosphate + L-aspartate = N-carbamoyl-L-aspartate + phosphate + H(+) [RHEA:20013]
  Evidence for the pathway: by sequence model
Step 3 of 3: Dihydroorotase, gene pyrC (lmo1837), UniProt Q8Y663, EC 3.5.2.3
  (S)-dihydroorotate + H2O = N-carbamoyl-L-aspartate + H(+) [RHEA:24296]
  Cofactors: Zn(2+)
  Evidence for the pathway: by sequence model

Sub-pathway: orotate from (S)-dihydroorotate (NAD(+) route)
Step 1 of 1: Dihydroorotate dehydrogenase B (NAD(+)), catalytic subunit, gene pyrD (lmo1833), UniProt Q8Y667, EC 1.3.1.14
  (S)-dihydroorotate + NAD(+) = orotate + NADH + H(+) [RHEA:13513]
  Cofactors: FMN
  Location: Cytoplasm
Step 1 of 1: Dihydroorotate dehydrogenase B (NAD(+)), electron transfer subunit, gene pyrK (lmo1834), UniProt Q8Y666
  Cofactors: [2Fe-2S] cluster, FAD
  Function: Responsible for channeling the electrons from the oxidation of dihydroorotate from the FMN redox center in the PyrD type B subunit to the ultimate electron acceptor NAD(+).
  Evidence for the pathway: by sequence model

Sub-pathway: UMP from orotate
Step 1 of 2: Orotate phosphoribosyltransferase, gene pyrE (lmo1831), UniProt Q8Y668, EC 2.4.2.10
  orotidine 5'-phosphate + diphosphate = orotate + 5-phospho-alpha-D-ribose 1-diphosphate [RHEA:10380]
  Cofactors: Mg(2+)
  Function: Catalyzes the transfer of a ribosyl phosphate group from 5-phosphoribose 1-diphosphate to orotate, leading to the formation of orotidine monophosphate (OMP).
  Evidence for the pathway: by sequence model
Step 2 of 2: Orotidine 5'-phosphate decarboxylase, gene pyrF (lmo1832), UniProt P58641, EC 4.1.1.23
  orotidine 5'-phosphate + H(+) = UMP + CO2 [RHEA:11596]
  Function: Catalyzes the decarboxylation of orotidine 5'-monophosphate (OMP) to uridine 5'-monophosphate (UMP).
  Evidence for the pathway: by sequence model
